Ponce-de-Léon2013 - Genome scale metabolic model for Blattabacterium cuenoti (iMP240) (BioModels MODEL1311070000): Threonine and Lysine Metabolism
Organism: Blattabacterium cuenoti
12 reactions and 11 genes.

- L-Aspartate_C4H6NO4 + ATP_C10H12N5O13P3 -> 4-Phospho-L-aspartate_C4H6NO7P + ADP_C10H12N5O10P2 in the cytosol. aspartate kinase (EC 2.7.2.4), encoded by BLBBGE_501.
- 4-Phospho-L-aspartate_C4H6NO7P + H+_H + Nicotinamide adenine dinucleotide phosphate - reduced_C21H26N7O17P3 -> L-Aspartate 4-semialdehyde_C4H7NO3 + Nicotinamide adenine dinucleotide phosphate_C21H25N7O17P3 + Phosphate_HO4P in the cytosol. aspartate-semialdehyde dehydrogenase (EC 1.2.1.11), encoded by BLBBGE_299.
- L-Aspartate 4-semialdehyde_C4H7NO3 + Pyruvate_C3H3O3 -> 2,3-Dihydrodipicolinate_C7H5NO4 + H+_H + 2 H2O_H2O in the cytosol. dihydrodipicolinate synthase (EC 4.2.1.52), encoded by BLBBGE_210.
- 2,3-Dihydrodipicolinate_C7H5NO4 + H+_H + Nicotinamide adenine dinucleotide phosphate - reduced_C21H26N7O17P3 -> Nicotinamide adenine dinucleotide phosphate_C21H25N7O17P3 + 2,3,4,5-Tetrahydrodipicolinate_C7H7NO4 in the cytosol. dihydrodipicolinate reductase (NADPH) (EC 1.3.1.26), encoded by BLBBGE_551.
- H2O_H2O + Succinyl-CoA_C25H35N7O19P3S + 2,3,4,5-Tetrahydrodipicolinate_C7H7NO4 <-> Coenzyme A_C21H32N7O16P3S + N-Succinyl-2-L-amino-6-oxoheptanedioate_C11H12NO8 in the cytosol. tetrahydrodipicolinate succinylase (EC 2.3.1.117), encoded by BLBBGE_467.
- 2-Oxoglutarate_C5H4O5 + N-Succinyl-LL-2,6-diaminoheptanedioate_C11H16N2O7 <-> L-Glutamate_C5H8NO4 + N-Succinyl-2-L-amino-6-oxoheptanedioate_C11H12NO8 in the cytosol. succinyldiaminopimelate transaminase (EC 2.6.1.17), encoded by BLBBGE_342.
- H2O_H2O + N-Succinyl-LL-2,6-diaminoheptanedioate_C11H16N2O7 -> LL-2,6-Diaminoheptanedioate_C7H14N2O4 + Succinate_C4H4O4 in the cytosol. succinyl-diaminopimelate desuccinylase (EC 3.5.1.18), encoded by BLBBGE_320.
- LL-2,6-Diaminoheptanedioate_C7H14N2O4 <-> meso-2,6-Diaminoheptanedioate_C7H14N2O4 in the cytosol. diaminopimelate epimerase (EC 5.1.1.7), encoded by BLBBGE_397.
- meso-2,6-Diaminoheptanedioate_C7H14N2O4 + H+_H -> CO2_CO2 + L-Lysine_C6H15N2O2 in the cytosol. diaminopimelate decarboxylase (EC 4.1.1.20), encoded by BLBBGE_331.
- H2O_H2O + O-Phospho-L-homoserine_C4H8NO6P -> Phosphate_HO4P + L-Threonine_C4H9NO3 in the cytosol. threonine synthase (EC 4.2.3.1), encoded by BLBBGE_499.
- L-Aspartate 4-semialdehyde_C4H7NO3 + H+_H + Nicotinamide adenine dinucleotide phosphate - reduced_C21H26N7O17P3 -> L-Homoserine_C4H9NO3 + Nicotinamide adenine dinucleotide phosphate_C21H25N7O17P3 in the cytosol. homoserine dehydrogenase (NADPH) (EC 1.1.1.3), encoded by BLBBGE_501.
- ATP_C10H12N5O13P3 + L-Homoserine_C4H9NO3 -> ADP_C10H12N5O10P2 + H+_H + O-Phospho-L-homoserine_C4H8NO6P in the cytosol. homoserine kinase (EC 2.7.1.39), encoded by BLBBGE_500.

Genes: BLBBGE_299, BLBBGE_501, BLBBGE_331, BLBBGE_397, BLBBGE_551, BLBBGE_210, BLBBGE_500, BLBBGE_320, BLBBGE_342, BLBBGE_467, BLBBGE_499